Decrease, Fushi tarazu factor-1 gene expression leads to Decrease, Circulating ecdysis triggering hormone
Key event relationship 1345, AOP-Wiki
Upstream event: Decrease, Fushi tarazu factor-1 gene expression
Downstream event: Decrease, Circulating ecdysis triggering hormone

Part of:
- Ecdysone receptor agonism leading to mortality via suppression of Ftz-f1 (AOP 4)